Pathway figure: cTAZ: a safeguard factor of antiviral response
Paper: cTAZ: a safeguard factor of antiviral response. Sabrina Strano, et al. EMBO Rep. 2019 Jun;20(6):e48169. PMC6549020, F1
Possible Homo sapiens genes, matched automatically to the figure's text: TBK1, ACVR1C, FOXP3, IRF3, STAT1, IRF9, STAT2

Caption: YAP and TAZ originally identified as main transducers of the Hippo pathway in controlling organ size exert aberrantly multiple activities in cancer, promoting unrestrained cell proliferation, metastasis and drug resistance. It has been increasingly clear that YAP and TAZ play a role in both innate immunity and adaptive immunity (upper panels). Unlike YAP and TAZ, cTAZ ensures proper antiviral response functioning as a safeguard protein in the fine‐tuning of JAK‐STAT signalling upon type I IFN stimulation (lower panel).
